Caption: Purinergic autoregulation model of mechanosensitivity in human ECs. In a majority of hEC, mechanically evoked 5-HT release is tightly autoregulated by corelease of ATP via 3 distinct purinergic signaling mechanisms. In the remainder of cells, either autoregulation does not occur or it involves nonpurinergic mechanisms. A, Mechanical stimulation releases ATP (or ADP) to activate a slow P2Y1-PLC/IP3-Ca2+-dependent mechanism in 48% cells, leading to stimulation of 5-HT release. B, In a distinct subset of hEC, a slow P2Y12AC/cAMP signaling pathway is activated by ATP (or ADP) release leading to attenuation of 5-HT release. C, ATP release in 19% cells can alternatively activate a fast ATP-gated P2X3 ion channel to stimulate 5-HT release. D, Purinergic pathways are very sensitive to inflammation, and severe downregulation of P2X3 channels occurring in UC is expected to alter 5-HT release and contribute to abnormal signaling, physiology, and visceral sensation. In this model, purinergic autoregulation does not occur in all hEC. 5-HT release evoked by mechanical stimulation is not regulated by ATP in about 25% to 30% of hEC. Overall, mechanical stimulation coreleases 5-HT, ATP/other purines (ADP and adenosine), or other mediators (prostaglandins and PACAP). 5-HT, ATP, and perhaps other mediators can trigger gut motor reflexes and visceral sensation, and any disruption in purinergic autoregulation and fine tune modulation of 5-HT release could have important consequences in IBD.
Paper: Purinergic Autocrine Regulation of Mechanosensitivity and Serotonin Release in a Human EC Model: ATP-gated P2X3 Channels in EC are Downregulated in Ulcerative Colitis. Andrómeda Liñán-Rico, et al. Inflamm Bowel Dis. ;19(11):2366-2379. PMC4037929, F11
Pathway figure: Purinergic autoregulation model of mechanosensitivity in human ECs
